Class: G protein-coupled receptor

Ligands:
1. Endogenous: glucagon [GCG|Gcg|Gcg] (agonist, full agonist; pKi 6.9-7.0; human; PMID 15528268)
2. Endogenous: glucagon-like peptide 1-(7-36) amide [GCG|Gcg|Gcg] (agonist, full agonist, selective; pKi 9.2; human; PMID 15528268)
3. Endogenous: glucagon-like peptide 1-(7-37) [GCG|Gcg|Gcg] (agonist, full agonist, selective; human; PMID 8404634)
4. Approved drug: albiglutide (agonist; pEC50 7.7; rat; PMID 15331566)
5. Approved drug: exendin-4 (agonist, selective; pIC50 9.2; human; PMID 18412318)
6. Approved drug: exendin-4 (agonist, full agonist, selective; pKi 8.7-9.0; human; PMID 15528268)
7. Approved drug: liraglutide (agonist, full agonist; pEC50 10.5; human; PMID 34705281)
8. Approved drug: liraglutide (agonist, full agonist; pEC50 10.2; human; PMID 10794683)
9. Approved drug: lixisenatide (agonist; pKi 8.9; human; PMID 20570597)
10. Approved drug: mazdutide (agonist; pKi 7.6; human)
11. Approved drug: mazdutide (agonist, full agonist; pEC50 7.6; human)
12. Approved drug: orforglipron (agonist, partial agonist; pKi 8.5; human; PMID 33177239)
13. Approved drug: semaglutide (agonist, selective; pIC50 9.4; human; PMID 26308095)
14. Approved drug: semaglutide (agonist, selective; pEC50 11.2; human; PMID 26308095)
15. Approved drug: tirzepatide (agonist; pKi 8.4; human; PMID 30473097)
16. DA-302168S (agonist, full agonist; pEC50 8.9; human; PMID 40257122)
17. Peptide 5 [PMID: 28562585] (agonist; pEC50 10.8; human; PMID 28562585)
18. Peptide 5 [PMID: 28562585] (agonist; pKi 8.5; human; PMID 28562585)
19. WB4-24 (agonist; pA2 4.9; human; PMID 25176008)
20. [125I]GLP-1-(7-36)-amide (agonist, full agonist; pKd 9.3; human; PMID 15528268)
21. [125I]GLP-1-(7-37) (human) (agonist, full agonist; human)
22. aleniglipron (agonist, full agonist; pEC50 10.0; human)
23. berobenatide (agonist, biased agonist; human)
24. compound 73 [PMID: 40167442] (agonist; pEC50 6.1; human; PMID 40167442)
25. compound 73 [PMID: 40167442] (agonist; pEC50 7.3; human; PMID 40167442)
26. conveglipron (agonist, full agonist, selective; pEC50 10.5; human; PMID 39140772)
27. danuglipron (agonist; pEC50 7.6; human; PMID 40257122)
28. danuglipron (agonist; pKi 6.4; human; PMID 35647711)
29. dapiglutide (agonist; pEC50 9.7; human; PMID 34705281)
30. ecnoglutide (agonist; pEC50 10.7; human; PMID 37364710)
31. elecoglipron (agonist; pIC50 8.6; human; PMID 39495140)
32. enicepatide (agonist; pEC50 10.1; human; PMID 41319798)
33. exendin-3 (agonist, full agonist, selective; human; PMID 1704369)
34. glutazumab (agonist, binding; pKd 8.3; human; PMID 29355505)
35. lotiglipron (agonist; pEC50 9.0; human)
36. maridebart cafraglutide (agonist; pEC50 7.6; human; PMID 38316982)
37. maridebart cafraglutide (agonist; pEC50 8.2; monkey; PMID 38316982)
38. maridebart cafraglutide (agonist; pEC50 8.6; rat; PMID 38316982)
39. naperiglipron (agonist; pEC50 8.9; human)
40. retatrutide (agonist, full agonist, non-selective; pKi 8.1; human; PMID 35985340)
41. retatrutide (agonist, full agonist, non-selective; pEC50 9.1; human; PMID 35985340)
42. safiglipron (agonist; pEC50 9.1; human)
43. survodutide (agonist; pEC50 9.4; mouse; PMID 36356832)
44. survodutide (agonist; pEC50 9.5; human; PMID 36356832)
45. taspoglutide (agonist; pEC50 10.2; human; PMID 20382695)
46. tifeglipron (agonist; pEC50 7.3; human)
47. BETP (allosteric modulator, positive, selective; pEC50 9.9; human; PMID 24997604)
48. LSN3318839 (allosteric modulator, positive; pEC50 7.8; human; PMID 33721487)
49. GLP-1-(9-36) (antagonist, selective; pIC50 6.9; rat; PMID 9261127)
50. T-0632 (antagonist, selective; pIC50 4.7; human; PMID 11498540)
51. [125I]exendin-(9-39) (antagonist; pKd 8.3; human; PMID 15528268)
52. exendin-(9-39) (antagonist, selective; pKi 8.1; human; PMID 15528268)

Target: GLP-1 receptor
Family: Glucagon receptor family
Genes: human GLP1R; mouse Glp1r; rat Glp1r